ModelSEED biochemistry: compounds

Cristacarpin (cpd07095): formula C21H22O5, charge 0, mass 354.0; SMILES COc1ccc2c(c1CC=C(C)C)O[C@H]1c3ccc(O)cc3OC[C@@]21O; InChIKey ZHPYEBFYLDGZKF-LEWJYISDSA-N; KEGG C10206
Cyclokievitone (cpd07096): formula C20H18O6, charge 0, mass 354.0; SMILES CC1(C)C=Cc2c(cc(O)c3c2OCC(c2ccc(O)cc2O)C3=O)O1; InChIKey AWLFGFDTGPLHKG-UHFFFAOYSA-N; KEGG C10207
Afzelechin-(4alpha->8)-afzelechin (cpd07098): formula C30H26O10, charge 0, mass 546.0; SMILES Oc1ccc([C@H]2Oc3cc(O)cc(O)c3[C@@H](c3c(O)cc(O)c4c3O[C@H](c3ccc(O)cc3)[C@@H](O)C4)[C@@H]2O)cc1; InChIKey JESPWQGCCOLVKQ-AVFWISQGSA-N; KEGG C10209
Agrimoniin (cpd07099): formula C82H52O52, charge -2, mass 1867.0; SMILES O=C(O[C@H]1O[C@@H]2COC(=O)c3cc(O)c(O)c(O)c3-c3c(cc(O)c(O)c3O)C(=O)O[C@H]2[C@@H]2OC(=O)c3cc(O)c(O)c(O)c3-c3c(cc(O)c(O)c3O)C(=O)O[C@@H]12)c1cc(O)c(O)c(Oc2c(C(=O)O[C@H]3O[C@@H]4COC(=O)c5cc(O)c(O)c(O)c5-c5c(cc(O)c(O)c5O)C(=O)O[C@H]4[C@@H]4OC(=O)c5cc(O)c([O-])c(O)c5-c5c(cc(O)c([O-])c5O)C(=O)O[C@@H]34)cc(O)c(O)c2O)c1; InChIKey BZAFROBDXRJYTQ-JVEQELPQSA-L; KEGG C10210
Alnusiin (cpd07100): formula C41H23O26, charge -3, mass 933.0; SMILES O=C1OC[C@H]2OC(O)[C@@H]3OC(=O)c4cc(O)c(O)c(O)c4-c4c(cc(O)c(O)c4O)C(=O)O[C@H]3[C@@H]2OC(=O)c2cc([O-])c(O)c3oc(=O)c4cc([O-])c(c([O-])c4c23)Oc2c1cc(O)c(O)c2O; InChIKey OAZHOQDMOPZBMN-RBKPYHMISA-K; KEGG C10211; MetaCyc CPD-17779
Casuarictin (cpd07101): formula C41H27O26, charge -1, mass 935.0; SMILES O=C(O[C@@H]1O[C@@H]2COC(=O)c3cc(O)c(O)c(O)c3-c3c(cc(O)c(O)c3O)C(=O)O[C@H]2[C@@H]2OC(=O)c3cc(O)c(O)c(O)c3-c3c(cc(O)c([O-])c3O)C(=O)O[C@@H]12)c1cc(O)c(O)c(O)c1; InChIKey SWRFKGRMQVLMKA-JIZJWZDPSA-M; synonyms cuspinin; KEGG C10212; MetaCyc CPD-17777
Casuarinin (cpd07102): formula C41H27O26, charge -1, mass 935.0; SMILES O=C(O[C@@H]1COC(=O)c2cc(O)c(O)c(O)c2-c2c(cc(O)c(O)c2O)C(=O)O[C@H]1[C@@H]1OC(=O)c2cc(O)c([O-])c(O)c2-c2c(O)c(O)c(O)c3c2C(=O)O[C@H]1[C@H]3O)c1cc(O)c(O)c(O)c1; InChIKey MMQXBTULXAEKQE-VSLJGAQWSA-M; KEGG C10213
Chebulagic acid (cpd07103): formula C41H28O27, charge -2, mass 953.0; SMILES O=C([O-])C[C@@H]1C(=O)O[C@H]2[C@@H]3OC(=O)c4cc(O)c([O-])c(O)c4-c4c(cc(O)c(O)c4O)C(=O)OC[C@H]2O[C@@H](OC(=O)c2cc(O)c(O)c(O)c2)[C@@H]3OC(=O)c2cc(O)c(O)c3c2[C@H]1[C@H](O)C(=O)O3; InChIKey HGJXAVROWQLCTP-YABCKIEDSA-L; KEGG C10214
Chebulinic acid (cpd07104): formula C41H31O27, charge -1, mass 955.0; SMILES O=C([O-])C[C@@H]1C(=O)O[C@H]2[C@H](OC(=O)c3cc(O)c(O)c(O)c3)[C@@H](OC(=O)c3cc(O)c(O)c4c3[C@H]1[C@H](O)C(=O)O4)[C@H](OC(=O)c1cc(O)c(O)c(O)c1)O[C@@H]2COC(=O)c1cc(O)c(O)c(O)c1; InChIKey YGVHOSGNOYKRIH-FJPMMHPYSA-M; KEGG C10215
Cinchonain 1a (cpd07106): formula C24H20O9, charge 0, mass 452.0; SMILES O=C1C[C@H](c2ccc(O)c(O)c2)c2c(cc(O)c3c2O[C@H](c2ccc(O)c(O)c2)[C@H](O)C3)O1; InChIKey LKCOZWLUAKSRQM-UMAWSMADSA-N; KEGG C10217
Coriariin A (cpd07107): formula C82H56O52, charge -2, mass 1872.0; SMILES O=C(O[C@@H]1O[C@@H]2COC(=O)c3cc(O)c(O)c(O)c3-c3c(cc(O)c(O)c3O)C(=O)O[C@H]2[C@H](OC(=O)c2cc(O)c(O)c(O)c2)[C@H]1OC(=O)c1cc(O)c(O)c(O)c1)c1cc(O)c(O)c(Oc2c(C(=O)O[C@@H]3O[C@@H]4COC(=O)c5cc(O)c(O)c(O)c5-c5c(cc(O)c([O-])c5O)C(=O)O[C@H]4[C@H](OC(=O)c4cc(O)c(O)c(O)c4)[C@H]3OC(=O)c3cc(O)c([O-])c(O)c3)cc(O)c(O)c2O)c1; InChIKey BGZMXYWCTRIUII-YLVKXZTISA-L; KEGG C10218
Corilagin (cpd07108): formula C27H22O18, charge 0, mass 634.0; SMILES O=C(O[C@@H]1O[C@@H]2COC(=O)c3cc(O)c(O)c(O)c3-c3c(cc(O)c(O)c3O)C(=O)O[C@H]([C@H]1O)[C@@H]2O)c1cc(O)c(O)c(O)c1; InChIKey TUSDEZXZIZRFGC-XIGLUPEJSA-N; KEGG C10219; MetaCyc CPD-17770
3,5-Di-O-galloyl-4-O-digalloylquinic acid (cpd07109): formula C35H27O22, charge -1, mass 799.0; SMILES O=C(Oc1cc(C(=O)O[C@H]2[C@H](OC(=O)c3cc(O)c(O)c(O)c3)C[C@](O)(C(=O)[O-])C[C@H]2OC(=O)c2cc(O)c(O)c(O)c2)cc(O)c1O)c1cc(O)c(O)c(O)c1; InChIKey IECIGJUPCKCYMX-ZVLUUUFJSA-M; KEGG C10220
Epicatechin-(4beta->8)-ent-epicatechin (cpd07110): formula C30H26O12, charge 0, mass 578.0; SMILES Oc1cc(O)c2c(c1)O[C@H](c1ccc(O)c(O)c1)[C@H](O)[C@H]2c1c(O)cc(O)c2c1O[C@@H](c1ccc(O)c(O)c1)[C@@H](O)C2; InChIKey XFZJEEAOWLFHDH-DQPHOHOGSA-N; KEGG C10221
[Epicatechin-(4beta->8)]5-epicatechin (cpd07111): formula C90H74O36, charge 0, mass 1730.0; SMILES Oc1cc(O)c2c(c1)O[C@H](c1ccc(O)c(O)c1)[C@H](O)[C@H]2c1c(O)cc(O)c2c1O[C@H](c1ccc(O)c(O)c1)[C@H](O)[C@H]2c1c(O)cc(O)c2c1O[C@H](c1ccc(O)c(O)c1)[C@H](O)[C@H]2c1c(O)cc(O)c2c1O[C@H](c1ccc(O)c(O)c1)[C@H](O)[C@H]2c1c(O)cc(O)c2c1O[C@H](c1ccc(O)c(O)c1)[C@H](O)[C@H]2c1c(O)cc(O)c2c1O[C@H](c1ccc(O)c(O)c1)[C@H](O)C2; InChIKey UUOWTYGESRVWCF-WKWFDMPLSA-N; synonyms Cinnamtannin A4; KEGG C10222, C17630
Epigallocatechin-(4beta->8)-epicatechin-3-O-gallate ester (cpd07112): formula C37H30O17, charge 0, mass 746.0; SMILES O=C(O[C@@H]1Cc2c(O)cc(O)c([C@H]3c4c(O)cc(O)cc4O[C@H](c4cc(O)c(O)c(O)c4)[C@@H]3O)c2O[C@@H]1c1ccc(O)c(O)c1)c1cc(O)c(O)c(O)c1; InChIKey LQQNPVZIFKLQPE-RGOYVLDUSA-N; KEGG C10223
ent-Fisetinidol-(4beta->8)-catechin-(6->4beta)-ent-fisetinidol (cpd07114): formula C45H38O16, charge 0, mass 834.0; SMILES Oc1ccc2c(c1)O[C@H](c1ccc(O)c(O)c1)[C@H](O)[C@H]2c1c(O)c2c(c([C@H]3c4ccc(O)cc4O[C@@H](c4ccc(O)c(O)c4)[C@@H]3O)c1O)O[C@H](c1ccc(O)c(O)c1)[C@@H](O)C2; InChIKey VYURQCQMACPHRC-FXDUNFGRSA-N; KEGG C10225
Fucofuroeckol B (cpd07115): formula C24H13O11, charge -1, mass 477.0; SMILES [O-]c1c2c(cc3oc4cc(O)cc(O)c4c13)Oc1c(O)cc(O)c(Oc3cc(O)cc(O)c3)c1O2; InChIKey RGNBIKVVGUORSW-UHFFFAOYSA-M; KEGG C10226
Gallocatechin-(4alpha->8)-epigallocatechin (cpd07116): formula C30H26O14, charge 0, mass 610.0; SMILES Oc1cc(O)c2c(c1)O[C@H](c1cc(O)c(O)c(O)c1)[C@@H](O)[C@@H]2c1c(O)cc(O)c2c1O[C@H](c1cc(O)c(O)c(O)c1)[C@H](O)C2; InChIKey RTEDIEITOBJPNI-MMKMIGCXSA-N; KEGG C10227
Gambiriin C (cpd07117): formula C30H26O11, charge 0, mass 562.0; SMILES Oc1ccc([C@H]2Oc3cc(O)cc(O)c3[C@H](c3c(O)cc(O)c4c3O[C@H](c3ccc(O)c(O)c3)[C@@H](O)C4)[C@H]2O)cc1; InChIKey KUODBSWFMJMVJV-UKWJTHFESA-N; synonyms Epiafzelechin-(4beta->8)-catechin; KEGG C10228
Gemin A (cpd07118): formula C82H54O52, charge -2, mass 1870.0; SMILES O=C(O[C@H]1O[C@@H]2COC(=O)c3cc(O)c(O)c(O)c3-c3c(cc(O)c(O)c3O)C(=O)O[C@H]2[C@H](OC(=O)c2cc(O)c(O)c(O)c2)[C@H]1OC(=O)c1cc(O)c(O)c(O)c1)c1cc(O)c(O)c(Oc2c(C(=O)O[C@H]3O[C@@H]4COC(=O)c5cc(O)c(O)c(O)c5-c5c(cc(O)c(O)c5O)C(=O)O[C@H]4[C@@H]4OC(=O)c5cc(O)c([O-])c(O)c5-c5c(cc(O)c([O-])c5O)C(=O)O[C@@H]34)cc(O)c(O)c2O)c1; InChIKey ODXMIHPUPFEYDB-HISCDKSNSA-L; KEGG C10229
Geraniin (cpd07119): formula C41H27O27, charge -1, mass 952.0; SMILES O=C1O[C@H]2[C@@H]3OC(=O)c4cc(O)c([O-])c(O)c4-c4c(cc(O)c(O)c4O)C(=O)OC[C@H]2O[C@@H](OC(=O)c2cc(O)c(O)c(O)c2)[C@@H]3OC(=O)c2cc(O)c(O)c3c2[C@@H]2C1=CC(=O)[C@](O)(O3)C2(O)O; InChIKey JQQBXPCJFAKSPG-SVYIMCMUSA-M; KEGG C10230
Guibourtinidol-(4alpha->6)-catechin (cpd07120): formula C30H26O10, charge 0, mass 546.0; SMILES Oc1ccc([C@H]2Oc3cc(O)ccc3[C@H](c3c(O)cc4c(c3O)C[C@H](O)[C@@H](c3ccc(O)c(O)c3)O4)[C@@H]2O)cc1; InChIKey KTNXYFUXAOFFIX-ITWKGUDMSA-N; KEGG C10231
Isoterchebin (cpd07121): formula C41H30O27, charge 0, mass 954.0; SMILES O=C1OC[C@H]2O[C@@H](OC(=O)c3cc(O)c(O)c(O)c3)[C@H](OC(=O)c3cc(O)c(O)c(O)c3)[C@@H](OC(=O)c3cc(O)c(O)c(O)c3)[C@@H]2OC(=O)c2cc(O)c(O)c3c2[C@H]2C1=CC(=O)[C@@](O)(O3)C2(O)O; InChIKey QFJVFTCFAZSXCY-KUZSCSPXSA-N; synonyms Trapain; KEGG C10232
Kandelin A-1 (cpd07122): formula C39H32O15, charge 0, mass 740.0; SMILES O=C1C[C@H](c2ccc(O)c(O)c2)c2c(cc(O)c3c2O[C@H](c2ccc(O)c(O)c2)[C@H](O)[C@H]3c2c(O)cc(O)c3c2O[C@H](c2ccc(O)c(O)c2)[C@@H](O)C3)O1; InChIKey NWZBNZUABGSPSN-ZBBQFUFDSA-N; synonyms Cinchonain-1a-(4beta->8)-catechin; KEGG C10233
Mahuannin D (cpd07123): formula C30H24O9, charge 0, mass 528.0; SMILES Oc1ccc([C@H]2Oc3c(c(O)cc4c3[C@H]3C[C@](c5ccc(O)cc5)(Oc5cc(O)cc(O)c53)O4)C[C@H]2O)cc1; InChIKey BHGCRZWUKWPRDM-JAPFCTHZSA-N; synonyms ent-Apigeniflavan-(2alpha->7,4alpha->8)-epiafzelechin; KEGG C10234
Mallotusinic acid (cpd07124): formula C48H30O32, charge -2, mass 1117.0; SMILES O=C1OC2C3COC(=O)c4cc(O)c(O)c(O)c4-c4c(cc(Oc5c(C(=O)[O-])cc(O)c(O)c5O)c([O-])c4O)C(=O)OC2C(OC(=O)c2cc(O)c(O)c4c2C2C1=CC(=O)C(O)(O4)C2(O)O)C(OC(=O)c1cc(O)c(O)c(O)c1)O3; InChIKey MWPRJJBXNINUTQ-UHFFFAOYSA-L; KEGG C10235
Proanthocyanidin A2 (cpd07126): formula C30H24O12, charge 0, mass 576.0; SMILES Oc1cc(O)c2c(c1)O[C@@]1(c3ccc(O)c(O)c3)Oc3cc(O)c4c(c3[C@@H]2[C@H]1O)O[C@H](c1ccc(O)c(O)c1)[C@H](O)C4; InChIKey NSEWTSAADLNHNH-LSBOWGMISA-N; synonyms Epicatechin-(2beta->7,4beta->8)-epicatechin; KEGG C10237
Procyanidin B4 (cpd07127): formula C30H26O12, charge 0, mass 578.0; SMILES Oc1cc(O)c2c(c1)O[C@H](c1ccc(O)c(O)c1)[C@@H](O)[C@@H]2c1c(O)cc(O)c2c1O[C@H](c1ccc(O)c(O)c1)[C@H](O)C2; InChIKey XFZJEEAOWLFHDH-VUGKQVTMSA-N; synonyms Catechin-(4alpha->8)-epicatechin; KEGG C10238
Robinetinidol-(4alpha->8)-catechin-(6->4alpha)-robinetinidol (cpd07128): formula C45H38O18, charge 0, mass 866.0; SMILES Oc1ccc2c(c1)O[C@H](c1cc(O)c(O)c(O)c1)[C@@H](O)[C@@H]2c1c(O)c2c(c([C@@H]3c4ccc(O)cc4O[C@H](c4cc(O)c(O)c(O)c4)[C@H]3O)c1O)O[C@H](c1ccc(O)c(O)c1)[C@@H](O)C2; InChIKey QZNRDKYJASOYMZ-BLBVDZAISA-N; KEGG C10239
Rugosin D (cpd07129): formula C82H56O52, charge -2, mass 1872.0; SMILES O=C(O[C@@H]1O[C@@H]2COC(=O)c3cc(Oc4c(C(=O)O[C@@H]5O[C@@H]6COC(=O)c7cc(O)c(O)c(O)c7-c7c(cc(O)c(O)c7O)C(=O)O[C@H]6[C@H](OC(=O)c6cc(O)c(O)c(O)c6)[C@H]5OC(=O)c5cc(O)c([O-])c(O)c5)cc(O)c(O)c4O)c([O-])c(O)c3-c3c(cc(O)c(O)c3O)C(=O)O[C@H]2[C@H](OC(=O)c2cc(O)c(O)c(O)c2)[C@H]1OC(=O)c1cc(O)c(O)c(O)c1)c1cc(O)c(O)c(O)c1; InChIKey LELFYNPFJFAEND-YLVKXZTISA-L; KEGG C10240
Tellimagrandin I (cpd07130): formula C34H25O22, charge -1, mass 785.0; SMILES O=C(O[C@H]1[C@@H]2OC(=O)c3cc(O)c([O-])c(O)c3-c3c(cc(O)c(O)c3O)C(=O)OC[C@H]2OC(O)[C@@H]1OC(=O)c1cc(O)c(O)c(O)c1)c1cc(O)c(O)c(O)c1; InChIKey YKDNTEQLKGYZHT-HTCCRONFSA-M; synonyms 1-Desgalloyleugeniin; KEGG C10241
Terminalin (cpd07131): formula C28H8O16, charge -2, mass 602.0; SMILES O=c1c([O-])cc2c(O)oc3c(O)c4oc(=O)c5c6c(oc(=O)c7cc(O)c(O)c([O-])c76)c(O)c6oc(O)c(c3c2c1=O)c4c65; InChIKey UCSVBPAZQRFNSQ-UHFFFAOYSA-L; synonyms Gallagic acid; KEGG C10242
1,2,3,4-Tetragalloyl-alpha-D-glucose (cpd07132): formula C34H28O22, charge 0, mass 788.0; SMILES O=C(O[C@H]1O[C@H](CO)[C@@H](OC(=O)c2cc(O)c(O)c(O)c2)[C@H](OC(=O)c2cc(O)c(O)c(O)c2)[C@H]1OC(=O)c1cc(O)c(O)c(O)c1)c1cc(O)c(O)c(O)c1; InChIKey XFLTYUCKJRFDOU-UEKZKNBCSA-N; KEGG C10243
Agrostophyllin (cpd07133): formula C17H14O4, charge 0, mass 282.0; SMILES COc1cc2c3c(ccc4cc(O)c(OC)c(c43)CO2)c1; InChIKey JUXGBQIIXCBKIW-UHFFFAOYSA-N; KEGG C10244
Astringin (cpd07134): formula C20H22O9, charge 0, mass 406.0; SMILES OC[C@H]1O[C@@H](Oc2ccc(O)cc2/C=C/c2ccc(O)c(O)c2)[C@H](O)[C@@H](O)[C@@H]1O; InChIKey LAGULUNXKKBIKA-DCLQHINKSA-N; KEGG C10245; MetaCyc CPD-13764; reaction: Resveratrol => Astringin (rxn23202)
Batatasin I (cpd07135): formula C17H16O4, charge 0, mass 284.0; SMILES COc1cc(OC)c2c(ccc3cc(OC)c(O)cc32)c1; InChIKey KGYHMWVRKYFQQR-UHFFFAOYSA-N; synonyms 2,5,7-Trimethoxyphenanthren-3-ol; KEGG C10246
Batatasin IV (cpd07136): formula C15H16O3, charge 0, mass 244.0; SMILES COc1cc(O)cc(CCc2ccccc2O)c1; InChIKey IUMFLNFLJUUODE-UHFFFAOYSA-N; synonyms 3-[2-(2-Hydroxyphenyl)ethyl]-5-methoxyphenol; KEGG C10247
Blestriarene B (cpd07137): formula C30H24O6, charge 0, mass 480.0; SMILES COc1cc(O)c(-c2c(O)cc(OC)c3c2ccc2cc(O)ccc23)c2c1-c1ccc(O)cc1CC2; InChIKey LCCDZCVHGDFKNQ-UHFFFAOYSA-N; KEGG C10248
Canaliculatol (cpd07138): formula C42H32O9, charge 0, mass 680.0; SMILES Oc1ccc([C@@H]2c3c(O)cc(O)cc3[C@H]3[C@H](c4ccc(O)cc4)c4c(O)cc(O)cc4[C@@H]4c5c(cc(O)cc5[C@H]23)O[C@H]4c2ccc(O)cc2)cc1; InChIKey UXHSAOFTHSNXMK-KJEVTLEKSA-N; KEGG C10249
Chlorophorin (cpd07139): formula C24H28O4, charge 0, mass 380.0; SMILES CC(C)=CCC/C(C)=C/Cc1c(O)cc(/C=C/c2ccc(O)cc2O)cc1O; InChIKey OEILZVSHVTYHKL-MZYNZGBKSA-N; KEGG C10250
Coelogin (cpd07140): formula C17H16O5, charge 0, mass 300.0; SMILES COc1c(O)c2c3c(c1OC)CCc1cc(O)cc(c1-3)OC2; InChIKey QLYYIQVXUQYKGV-UHFFFAOYSA-N; KEGG C10251
Copalliferol B (cpd07141): formula C42H32O9, charge 0, mass 680.0; SMILES Oc1ccc(C2=C(c3cc(O)cc(O)c3)[C@H](c3ccc(O)cc3)c3c(O)cc(O)cc3[C@@H]3[C@H](c4ccc(O)cc4)c4c(O)cc(O)cc4[C@@H]23)cc1; InChIKey WJBCPQVBWGTJNA-GUOLYAGMSA-N; KEGG C10252
Demethylbatatasin IV (cpd07142): formula C14H14O3, charge 0, mass 230.0; SMILES Oc1cc(O)cc(CCc2ccccc2O)c1; InChIKey QNLYZTMYRVYPMN-UHFFFAOYSA-N; KEGG C10253